Data on one enzyme class from the literature (BRENDA)
Reaction: ATP + D-galacturonate = ADP + 1-phospho-alpha-D-galacturonate
Substrates and products in Arabidopsis thaliana: D-galacturonate + ATP -> 1-phospho-alpha-D-galacturonate + ADP (wild-type protein: no activity with D-galactose, D-glucose, D-fructose, D-mannose, D-gluconic acid, D-xylose, N-acetyl-D-galactosamine, N-acetyl-D-glucosamine, D-glucosamine, D-arabinose, L-arabinose, L-rhamnose,or L-Fucose, these monosaccharides (4 mM) have no effect on activity in the presence of galacturonic acid, neither CTP, GTP ITP,TTP, nor UTP are substrates) [Yang 2009]
Metals and ions in Arabidopsis thaliana: Mg2+ (Mn2+ (32% relative activity) and Ca2+ (61% relative activity) can substitute for Mg2+) [Yang 2009]
Inhibitors (-) in Arabidopsis thaliana: ADP (addition (4 mM) results in 40% reduction of activity) [Yang 2009]; EDTA [Yang 2009]; no inhibition is observed by CTP, GTP ITP,TTP, or UTP (4 mM) [Yang 2009]
KM in Arabidopsis thaliana: 0.0708 mM for D-galacturonate (wild-type protein) [Yang 2009]; 0.195 mM for ATP (wild-type protein) [Yang 2009]; 0.395 mM for D-galacturonate (Y250F mutant protein) [Yang 2009]
kcat/KM in Arabidopsis thaliana: 0.76 mM-1 s-1 for Alpha-D-glucuronic acid (Y250F mutant protein) [Yang 2009]; 6.3 mM-1 s-1 for ATP (wild-type protein) [Yang 2009]; 24 mM-1 s-1 for D-galacturonate (Y250F mutant protein) [Yang 2009]; 36 mM-1 s-1 for D-galacturonate (wild-type protein) [Yang 2009]
Source tissue in Arabidopsis thaliana: flower [Yang 2009]; leaf [Yang 2009]; root [Yang 2009]; silique [Yang 2009]; stem [Yang 2009]
Variants in Arabidopsis thaliana: A386S (possibly critical role in catalysis, relative activity: 90% (wild-type: 100%)) [Yang 2009]; A41E (possibly critical for sugar binding, relative activity: 0% (wild-type: 100%)) [Yang 2009]; Y250F (possibly important for substrate specificity (galacturonic acid /glucuronic acid), relative activity: 90% (wild-type: 100%), 50% activity with D-glucuronic acid (wild-type: 0%)) [Yang 2009]
pH optimum in Arabidopsis thaliana: 7.5-7.8 [Yang 2009]
pH range in Arabidopsis thaliana: 3.3-9.5 [Yang 2009]
Temperature optimum in Arabidopsis thaliana: 37 °C [Yang 2009]
Temperature range in Arabidopsis thaliana: 4-42 °C [Yang 2009]
Thermal stability in Arabidopsis thaliana: 55 °C (no activity at 55°C) [Yang 2009]
Storage in Arabidopsis thaliana: -20°C, crude recombinant enzyme is stable [Yang 2009]; -20°C, purified enzyme preparations lose more than 90% of activity within one week [Yang 2009]; -80°C, stable for several months when diluted with glycerol to 25% (v/v) and flash-frozen in liquid nitrogen [Yang 2009]
Cloning in Arabidopsis thaliana: His-tag, expressed in Escherichia coli BL21(de3)plysS [Yang 2009]
Natural substrates and products in Fagopyrum esculentum: ATP + D-galacturonate -> ADP + 1-phospho-alpha-D-galacturonate (involved in formation of pectin) [Neufeld 1961]
Substrates and products in Fagopyrum esculentum: ATP + D-galacturonate -> ADP + 1-phospho-alpha-D-galacturonate [Neufeld 1961]; D-glucuronic acid, D-galactose and L-arabinose are no substrates, ATP cannot be replaced by other nucleotides [Neufeld 1961]
Metals and ions in Fagopyrum esculentum: Co2+ (divalent metal ion is required, lower activity than Mg2+ or Mn2+) [Neufeld 1961]; Mg2+ (divalent metal ion is required, Zn2+ or Ni2+ are ineffective) [Neufeld 1961]; Mn2+ (divalent metal ion is required, higher activity than Mg2+. Zn2+ or Ni2+ are ineffective) [Neufeld 1961]
Source tissue in Fagopyrum esculentum: seed (germinating) [Neufeld 1961]
Temperature optimum in Fagopyrum esculentum: 37 °C (assay at) [Neufeld 1961]
Stability in Fagopyrum esculentum: mercaptoethanol, 0.05 M, is necessary for preservation of activity in dialysis buffer, lowering its concentration to 0.01 M reduces enzyme activity by 30 to 50%, omission of mercaptoethanol results in complete loss of activity [Neufeld 1961]
Storage in Fagopyrum esculentum: 4°C, 0.05 M mercaptoethanol, stable up to 10 days [Neufeld 1961]
Purification in Fagopyrum esculentum: partial [Neufeld 1961]
Natural substrates and products in Petroselinum crispum: ATP + D-galacturonate -> ADP + 1-phospho-alpha-D-galacturonate (involved in formation of pectin) [Neufeld 1961]
Substrates and products in Petroselinum crispum: ATP + D-galacturonate -> ADP + 1-phospho-alpha-D-galacturonate [Neufeld 1961]; D-glucuronic acid, D-galactose and L-arabinose are no substrates, ATP cannot be replaced by other nucleotides [Neufeld 1961]
Metals and ions in Petroselinum crispum: Co2+ (divalent metal ion is required, lower activity than Mg2+ or Mn2+) [Neufeld 1961]; Mg2+ (divalent metal ion is required, Zn2+ or Ni2+ are ineffective) [Neufeld 1961]; Mn2+ (divalent metal ion is required, higher activity than Mg2+. Zn2+ or Ni2+ are ineffective) [Neufeld 1961]
Source tissue in Petroselinum crispum: leaf [Neufeld 1961]
Temperature optimum in Petroselinum crispum: 37 °C (assay at) [Neufeld 1961]
Stability in Petroselinum crispum: mercaptoethanol, 0.05 M, is necessary for preservation of activity in dialysis buffer, lowering its concentration to 0.01 M reduces enzyme activity by 30 to 50%, omission of mercaptoethanol results in complete loss of activity [Neufeld 1961]
Storage in Petroselinum crispum: 4°C, 0.05 M mercaptoethanol, stable up to 10 days [Neufeld 1961]
Purification in Petroselinum crispum: partial [Neufeld 1961]
Natural substrates and products in Pisum sativum: ATP + D-galacturonate -> ADP + 1-phospho-alpha-D-galacturonate (involved in formation of pectin) [Neufeld 1961]
Substrates and products in Pisum sativum: ATP + D-galacturonate -> ADP + 1-phospho-alpha-D-galacturonate [Neufeld 1961]; D-glucuronic acid, D-galactose and L-arabinose are no substrates, ATP cannot be replaced by other nucleotides [Neufeld 1961]
Metals and ions in Pisum sativum: Co2+ (divalent metal ion is required, lower activity than Mg2+ or Mn2+) [Neufeld 1961]; Mg2+ (divalent metal ion is required, Zn2+ or Ni2+ are ineffective) [Neufeld 1961]; Mn2+ (divalent metal ion is required, higher activity than Mg2+. Zn2+ or Ni2+ are ineffective) [Neufeld 1961]
Source tissue in Pisum sativum: seed (germinating) [Neufeld 1961]
Temperature optimum in Pisum sativum: 37 °C (assay at) [Neufeld 1961]
Stability in Pisum sativum: mercaptoethanol, 0.05 M, is necessary for preservation of activity in dialysis buffer, lowering its concentration to 0.01 M reduces enzyme activity by 30 to 50%, omission of mercaptoethanol results in complete loss of activity [Neufeld 1961]
Storage in Pisum sativum: 4°C, 0.05 M mercaptoethanol, stable up to 10 days [Neufeld 1961]
Purification in Pisum sativum: partial [Neufeld 1961]
Natural substrates and products in Raphanus sativus: ATP + D-galacturonate -> ADP + 1-phospho-alpha-D-galacturonate (involved in formation of pectin) [Neufeld 1961]
Substrates and products in Raphanus sativus: ATP + D-galacturonate -> ADP + 1-phospho-alpha-D-galacturonate [Neufeld 1961]; D-glucuronic acid, D-galactose and L-arabinose are no substrates, ATP cannot be replaced by other nucleotides [Neufeld 1961]
Metals and ions in Raphanus sativus: Co2+ (divalent metal ion is required, lower activity than Mg2+ or Mn2+) [Neufeld 1961]; Mg2+ (divalent metal ion is required, Zn2+ or Ni2+ are ineffective) [Neufeld 1961]; Mn2+ (divalent metal ion is required, higher activity than Mg2+. Zn2+ or Ni2+ are ineffective) [Neufeld 1961]
Source tissue in Raphanus sativus: root [Neufeld 1961]
Temperature optimum in Raphanus sativus: 37 °C (assay at) [Neufeld 1961]
Stability in Raphanus sativus: mercaptoethanol, 0.05 M, is necessary for preservation of activity in dialysis buffer, lowering its concentration to 0.01 M reduces enzyme activity by 30 to 50%, omission of mercaptoethanol results in complete loss of activity [Neufeld 1961]
Storage in Raphanus sativus: 4°C, 0.05 M mercaptoethanol, stable up to 10 days [Neufeld 1961]
Purification in Raphanus sativus: partial [Neufeld 1961]
Natural substrates and products in Vigna radiata var. radiata: ATP + D-galacturonate -> ADP + 1-phospho-alpha-D-galacturonate (involved in formation of pectin) [Neufeld 1961]
Substrates and products in Vigna radiata var. radiata: ATP + D-galacturonate -> ADP + 1-phospho-alpha-D-galacturonate [Neufeld 1961]; D-glucuronic acid, D-galactose and L-arabinose are no substrates, ATP cannot be replaced by other nucleotides [Neufeld 1961]
Metals and ions in Vigna radiata var. radiata: Co2+ (divalent metal ion is required, lower activity than Mg2+ or Mn2+) [Neufeld 1961]; Mg2+ (divalent metal ion is required, Zn2+ or Ni2+ are ineffective) [Neufeld 1961]; Mn2+ (divalent metal ion is required, higher activity than Mg2+. Zn2+ or Ni2+ are ineffective) [Neufeld 1961]
Source tissue in Vigna radiata var. radiata: seed (germinating) [Neufeld 1961]
Temperature optimum in Vigna radiata var. radiata: 37 °C (assay at) [Neufeld 1961]
Stability in Vigna radiata var. radiata: mercaptoethanol, 0.05 M, is necessary for preservation of activity in dialysis buffer, lowering its concentration to 0.01 M reduces enzyme activity by 30 to 50%, omission of mercaptoethanol results in complete loss of activity [Neufeld 1961]
Storage in Vigna radiata var. radiata: 4°C, 0.05 M mercaptoethanol, stable up to 10 days [Neufeld 1961]
Purification in Vigna radiata var. radiata: partial [Neufeld 1961]

Enzyme: EC 2.7.1.44: galacturonokinase.
Class: Transferases > Transferring phosphorus-containing groups > Phosphotransferases with an alcohol group as acceptor
Synonyms: alpha-D-galacturonic acid kinase, alpha-D-galacturonic acid-1-phosphate kinase, D-galacturonic acid kinase, GalAK, kinase, galacturono- (phosphorylating)
KEGG pathways: Amino sugar and nucleotide sugar metabolism
MetaCyc pathways: UDP-alpha-D-galacturonate biosynthesis II (from D-galacturonate)
Protein in Arabidopsis thaliana: GALAK (Q8VYG2) [Yang 2009]
Names used in Arabidopsis thaliana: alpha-D-galacturonic acid kinase [Yang 2009]; alpha-D-galacturonic acid-1-phosphate kinase [Yang 2009]; GalAK [Yang 2009]
Protein in Fagopyrum esculentum: buckwheat [Neufeld 1961]
Protein in Petroselinum crispum: parsley [Neufeld 1961]
Protein in Pisum sativum: pea [Neufeld 1961]
Protein in Raphanus sativus: radish [Neufeld 1961]
Protein in Vigna radiata var. radiata: mung bean [Neufeld 1961]

References:
[Neufeld 1961] Neufeld, E.F.; Feingold, D.S.; Ilves, S.M.; Kessler, G.; Hassid, W.Z. Phosphorylation of D-galacturonic acid by extracts from germinating seeds of Phaseolus aureus (1961), J. Biol. Chem., 236, 3102-3105.
[Yang 2009] Yang, T.; Bar-Peled, L.; Gebhart, L.; Lee, S.G.; Bar-Peled, M. Identification of galacturonic acid-1-phosphate kinase, a new member of the GHMP kinase superfamily in plants, and comparison with galactose-1-phosphate kinase (2009), J. Biol. Chem., 284, 21526-21535.